atp1b2b (ZFIN:ZDB-GENE-010718-1)
Organism: Danio rerio
Type: Gene Ontology causal activity model

Annotated activities:
- atp1b2b acts causally upstream of or within inner ear morphogenesis [mutant phenotype: PMID 18799547]
- atp1b2b acts causally upstream of or within startle response [genetic interaction: PMID 18799547]
- atp1b2b acts causally upstream of or within otolith development [genetic interaction: PMID 16566913]
- atp1b2b acts causally upstream of or within posterior lateral line neuromast hair cell differentiation [mutant phenotype: PMID 18799547]
- atp1b2b acts causally upstream of or within heart development [mutant phenotype: PMID 18799547]